hydroxymethylpyrimidine salvage (MetaCyc pathway)

2 reactions in ModelSEED biochemistry, ordered through shared intermediates.

1. ATP + Toxopyrimidine <=> ADP + H+ + 4-Amino-5-phosphomethyl-2-methylpyrimidine
  ATP:4-amino-5-hydroxymethyl-2-methylpyrimidine 5-phosphotransferase, rxn02484; EC 2.7.1.49; dG'0 -1.3 +/- 0.5 kcal/mol (eQuilibrator)
2. ADP + 4-Amino-2-methyl-5-diphosphomethylpyrimidine => ATP + 4-Amino-5-phosphomethyl-2-methylpyrimidine
  ATP:4-amino-2-methyl-5-phosphomethylpyrimidine phosphotransferase, rxn03108; EC 2.7.4.7

Classes: Thiamine Salvage; Thiamine Biosynthesis; Vitamin Biosynthesis; Cofactor, Prosthetic Group, Electron Carrier, and Vitamin Biosynthesis

Contained in: thiamine salvage II; thiamine formation from pyrithiamine and oxythiamine (yeast); thiamine salvage IV (yeast)